Organism: Haemophilus influenzae (strain 86-028NP)

Sub-pathway: 1,4-dihydroxy-2-naphthoate from chorismate
Step 2 of 7: 2-succinyl-5-enolpyruvyl-6-hydroxy-3-cyclohexene-1-carboxylate synthase, gene menD (NTHI0392), UniProt Q4QNQ7, EC 2.2.1.9
  isochorismate + 2-oxoglutarate + H(+) = 5-enolpyruvoyl-6-hydroxy-2-succinyl-cyclohex-3-ene-1-carboxylate + CO2 [RHEA:25593]
  Cofactors: Mg(2+), Mn(2+), thiamine diphosphate
  Function: Catalyzes the thiamine diphosphate-dependent decarboxylation of 2-oxoglutarate and the subsequent addition of the resulting succinic semialdehyde-thiamine pyrophosphate anion to isochorismate to yield 2-succinyl-5-enolpyruvyl-6-hydroxy-3-cyclohexene-1-carboxylate (SEPHCHC).
  Evidence for the pathway: by sequence model

Pathway: 1,4-dihydroxy-2-naphthoate biosynthesis (quinol/quinone metabolism) in Haemophilus influenzae (strain 86-028NP).
